a [28S-rRNA] containing guanosine-adenosine pair (cpd48445) in ModelSEED biochemistry

formula C20H22N10O17P3R2, charge -3; SMILES *OP(=O)([O-])OC[C@H]1O[C@@H](n2cnc3c(=O)[nH]c(N)nc32)[C@H](O)[C@@H]1OP(=O)([O-])OC[C@H]1O[C@@H](n2cnc3c(N)ncnc32)[C@H](O)[C@@H]1OP(=O)([O-])O*

MetaCyc 28S-rRNA-Containing-GA

Consumed in:
- H2O + a [28S-rRNA] containing guanosine-adenosine pair <=> H+ + a [28S-rRNA]-3'-adenosine-3'-phosphate + a 5'-hydroxy-guanosine-3'-[28S-rRNA] (rxn58581)
- a [28S-rRNA] containing guanosine-adenosine pair <=> a [28S-rRNA]-3'-adenosine-2',3'-cyclophosphate + a 5'-hydroxy-guanosine-3'-[28S-rRNA] (rxn58587)